MNXR130222: hydroperoxide dehydratase

Reaction: (9S)-hydroperoxy-(10E,12Z)-octadecadienoate (MNXM1105885) = an epoxide + H2O (WATER)
Not balanced or not checked.
Compounds:
- (9S)-hydroperoxy-(10E,12Z)-octadecadienoate (MNXM1105885; chebi:60955), C18H31O4, charge -1, SMILES CCCCC/C=C\C=C\[C@H](CCCCCCCC(=O)[O-])OO
- an epoxide (named as in the source reaction)
- H2O (WATER; mnx:WATER), H2O, charge 0, SMILES [H]O[H]
EC numbers: 4.2.1.92 (hydroperoxide dehydratase)

The same reaction in each source database:
- SABIO-RK 11022: 9(S)-HPODE = H2O + Epoxide
